Disease: Tyrosinemia
KEGG disease H00165
Category: Inherited metabolic disorder

The tyrosinemias are characterized by the accumulation of tyrosine in body fluids and tissues. Type I, the most severe form of tyrosinemia, is caused by a deficiency of fumarylacetoacetate hydrolase (FAH). This disorder is associated with liver failure, painful neurologic crises, rickets, and hepatocarcinoma. Type II is caused by a deficiency of tyrosine aminotransferase (TAT), and clinically presents with hyperkeratotic plaques on the hands and soles of the feet and photophobia due to deposition of tyrosine crystals within the cornea. Type III is a rare disorder caused by a deficiency of 4-hydroxyphenylpyruvate dioxygenase, that is associated with ataxia and mild mental retardation.

[Genes]
* (TYRSN1) FAH (fumarylacetoacetate hydrolase)
* (TYRSN2) TAT (tyrosine aminotransferase)
* (TYRSN3) HPD (4-hydroxyphenylpyruvate dioxygenase)

[Pathways]
* Tyrosine metabolism (hsa00350)

[Networks]
* Phenylalanine and tyrosine metabolism (nt06016)

[Drugs]
* Nitisinone

[Subgroups]
* Tyrosinemia, type I
* Tyrosinemia, type II
* Tyrosinemia, type III

[Classification]
* Human diseases in ICD-11 classification > 05 Endocrine, nutritional or metabolic diseases > Metabolic disorders > Inborn errors of metabolism > 5C50  Inborn errors of amino acid or other organic acid metabolism
* Pathway-based classification of diseases > Amino acid metabolism > nt06016  Phenylalanine and tyrosine metabolism

[Cross-references]
* ICD-11: 5C50.11 5C50.12
* MeSH: D020176
* OMIM: 276700 276600 276710

[References]
* Scott CR. The genetic tyrosinemias. Am J Med Genet C Semin Med Genet 142C:121-6 (2006) doi:10.1002/ajmg.c.30092
* Karnik D et al. Tyrosinemia type I: a clinico-laboratory case report. Indian J Pediatr 71:929-32 (2004) doi:10.1007/BF02830839
* Santra S and Baumann U. Experience of nitisinone for the pharmacological treatment of hereditary tyrosinaemia type 1. Expert Opin Pharmacother 9:1229-36 (2008) PMID:18422479 [drug]
* Phaneuf D et al. Type 1 hereditary tyrosinemia. Evidence for molecular heterogeneity and identification of a causal mutation in a French Canadian patient. J Clin Invest 90:1185-92 (1992) PMID:1401056 [FAH]
* Natt E et al. Point mutations in the tyrosine aminotransferase gene in tyrosinemia type II. Proc Natl Acad Sci U S A 89:9297-301 (1992) PMID:1357662 [TAT]
* Ruetschi U et al. Mutations in the 4-hydroxyphenylpyruvate dioxygenase gene (HPD) in patients with tyrosinemia type III. Hum Genet 106:654-62 (2000) PMID:10942115 [HPD]
